Text mining of the figure suggests these Homo sapiens genes: NRF1, FRZB, FGFR1, FGFR2, LRP6, FGFR4, GNA11, GNG4, GNAQ, RRAS, APC, CTNNB1, MAP3K7, PRKCZ, YWHAE, RAC1, RHOQ, PCDH10, PCDH19, MAPK1, CELSR2, MAPK7, HLTF, SMARCD1, SMARCD2, SOX2, SMARCE1, NANOG, HELLS

Caption: (A) Co-regulated functions of E2F [14–16, this work], HCF1 , , NRF1/2 , are associated with cell proliferation (B) E2F, WNT and FGF activities are deeply integrated in a self-renewal module of interplay between gene regulation and signal transduction. Besides directly targeting genes with the canonical functions of proliferation, differentiation and apoptosis, E2F transcriptionally regulate the component genes of these signaling pathways with the same functions. Remarkably, WNT pathway is engaged in a positive feedback with cell cycle progression . With mitogens and intracellular regulators (such as E2F) driving cell cycle progression in hPSCs, a self-feeding state of high cell-proliferation may be programmed into hPSCs via the WNT pathway. (C) Key components of WNT and FGF pathway are regulated by E2F. The ovals and blocks represent key components of the pathways while the black arrows depict direction of information flow. E2F target-cohorts (red) and known target genes (black) encoding signaling components, are listed beside them. If a gene is both a known target and a target-cohort, it is colored red. Known targets include WNT2B, SMARCA3, SMARCA5, RRAS, MAP2K7, YHWAE (BIND database), FGF1 , FGF2 , FGF7, PRKCL2, MAP3K7, MAPK3 (ERK1), , , SOX2, OCT4, NANOG . Genes denoted with ‘**’ are experimentally verified in this study to be regulated by E2F (Luciferase-based assay) while those with ‘*’ are experimentally shown to be differentially expressed (RT-QPCR).
Paper: Integrated Transcriptome and Binding Sites Analysis Implicates E2F in the Regulation of Self-Renewal in Human Pluripotent Stem Cells. Hock Chuan Yeo, et al. PLoS One. 2011;6(11):e27231. PMC3208628, Figure 5
Pathway figure: Integrated Transcriptome and Binding Sites Analysis Implicates E2F in the Regulation of Self-Renewal in Human Pluripotent Stem Cells
